measles protein C
KEGG ortholog K22280
Symbol: C

[Pathways]
  Virion - Ebolavirus, Lyssavirus and Morbillivirus (map03265)
  Measles (map05162)

[Networks]
  Measles virus (MV) (nt06169)
  TLR signaling (nt06517)
  RLR signaling (nt06519)
  MV V/C to RIG-I-IRF7/3 signaling pathway (N00687)
  MV V/P/C to RIG-I-NFKB signaling pathway (N00689)
  MV V/P/C to IFN signaling pathway (N00694)
  MV C to PKR-eIF2alpha signaling pathway (N00696)

[Functional classification]
  KEGG Orthology (KO) > Brite Hierarchies > Viral protein families > Viral proteins
  Viral proteins > -ssRNA viruses > Measles virus

[References]
  Takeuchi K et al. Comparative nucleotide sequence analyses of the entire genomes of B95a cell-isolated and vero cell-isolated measles viruses from the same patient. Virus Genes 20:253-7 (2000) doi:10.1023/A:1008196729676
